Relations of Homo sapiens LPIN1 in Comparative Toxicogenomics Database, through Pathway Commons
Gene-to-gene relations here were derived automatically, often by joining two papers through a shared chemical. They need not mean that one gene acts on the other.

LPIN1 controls expression of SERPINE1 [PMID 27345520].
LPIN1 has its expression controlled by ANGPTL4 [PMID 28842503]; HECTD4 [PMID 35713687]; NOG [PMID 27188386]; TGFB1.
LPIN1 is affected by (-)-epigallocatechin 3-gallate [PMID 32512070]; 2,3,7,8-tetrachlorodibenzodioxine [PMID 17949056, 19770486, 20106945, 21724226]; 2-palmitoylglycerol [PMID 37199045]; 4,4'-sulfonyldiphenol [PMID 27685785, 34186270]; Aflatoxin B2 alpha [PMID 30157460]; FR900359 [PMID 37730182]; GW 4064 [PMID 30611723]; N-benzyloxycarbonyl-L-leucyl-L-leucyl-L-leucinal [PMID 27345520]; Resveratrol [PMID 23557933, 27345520]; Selenium [PMID 19244175]; Vitamin E [PMID 19244175]; aflatoxin B1 [PMID 27153756, 30157460]; aldehyde [PMID 25014914]; all-trans-retinoic acid [PMID 15498508]; avobenzone [PMID 31016361]; azaspiracid [PMID 28939011]; benzo[a]pyrene [PMID 19770486, 20064835, 27901495]; bisphenol A [PMID 21932408, 27685785, 31601247]; butan-1-ol [PMID 29432896]; cadmium atom [PMID 29741670]; caffeine [PMID 35688186]; celastrol [PMID 17010675]; cisplatin [PMID 27594783]; cobalt dichloride [PMID 19376846]; copper(II) sulfate [PMID 19549813].
LPIN1 is affected by crocidolite asbestos [PMID 29523930]; cyclosporin A [PMID 19770486, 20106945, 25562108, 27989131]; dexamethasone [PMID 19853017, 23493372, 31053639]; dorsomorphin [PMID 27188386]; entinostat [PMID 26272509, 27188386]; ethanol [PMID 29432896, 35713687]; farnesol [PMID 30611723]; fluoxetine [PMID 37386098]; gedunin [PMID 17010675]; isobutanol [PMID 29432896]; isotretinoin [PMID 20436886]; obeticholic acid [PMID 27939613]; oleic acid [PMID 30611723]; ozone [PMID 35430440]; paracetamol [PMID 29067470, 29246445]; phenytoin [PMID 14741686]; potassium chromate [PMID 22714537]; progesterone [PMID 18070364]; sodium arsenite [PMID 28589171, 34032870, 37956786]; sunitinib [PMID 31533062]; tamibarotene [PMID 15498508]; temozolomide [PMID 31758290]; thapsigargin [PMID 29453283]; triclosan [PMID 29596926, 31714634]; troglitazone [PMID 25572481].
LPIN1 is affected by uranium atom [PMID 15672453]; valproic acid [PMID 21427059, 24935251, 25716160, 25979313, 28001369, 29154799]; zoledronic acid [PMID 20977926].